SBML model, repository soli/trap-spaces-as-siphons: RA_apoptosis_executable_module_BCC (part 1 of 2)


Species
- NCF/CYBB/CYBA_complex: symbol csa57; levels 0-1; Ensembl ENSG00000165168; refseq NM_000397; UniProt P04839 CYBB; GeneID 1536; hgnc CYBB; hgnc 2578; GeneID 1535; refseq NM_000101
- DOCK2/CRKL_complex: symbol csa53; levels 0-1; hgnc 2363; UniProt P46109 CRKL; hgnc CRKL; GeneID 1399; refseq NM_005207; Ensembl ENSG00000099942; hgnc DOCK2; Ensembl ENSG00000134516
- TGFB1/TGFBR1_complex: symbol csa51; levels 0-1; Ensembl ENSG00000106799; UniProt P36897 TGFBR1; GeneID 7046; hgnc 11772; hgnc TGFBR1; refseq NM_001130916; refseq NM_000660; GeneID 7040
- TICAM1/TICAM2_complex: symbol csa87; levels 0-1; hgnc TICAM1; UniProt Q8IUC6 TICAM1; Ensembl ENSG00000127666; hgnc 18348; refseq NM_014261; GeneID 148022; refseq NM_021649; UniProt Q86XR7 TICAM2
- ICAM/ITGB2/ITGAL_complex: symbol csa32; levels 0-1; fixed; hgnc 6148; hgnc ITGAL; refseq NM_001114380; GeneID 3683; Ensembl ENSG00000005844; UniProt P20701 ITGAL; GeneID 3689; refseq NM_000211
- LBP/CD14_complex: symbol csa43; levels 0-1; refseq NM_004139; GeneID 3929; UniProt P18428 LBP; hgnc 6517; Ensembl ENSG00000129988; hgnc LBP; Ensembl ENSG00000170458; refseq NM_000591
- FAS/FASL_complex: symbol csa76; levels 0-1; fixed; hgnc FASLG; GeneID 356; refseq NM_000639; Ensembl ENSG00000117560; UniProt P48023 FASLG; hgnc 11936; hgnc 11920; UniProt P25445 FAS
- LY96/TLR2,4_complex: symbol csa44; levels 0-1; hgnc 17156; refseq NM_015364; Ensembl ENSG00000154589; UniProt Q9Y6Y9 LY96; GeneID 23643; hgnc LY96
- IRAK1/IRAK4_complex: symbol csa81; levels 0-1; hgnc 6112; UniProt P51617 IRAK1; Ensembl ENSG00000184216; refseq NM_001025242; hgnc IRAK1; GeneID 3654; UniProt Q9NWZ3 IRAK4; refseq NM_001114182
- IKK_complex: symbol csa16; levels 0-1; hgnc CHUK; refseq NM_001278; Ensembl ENSG00000213341; hgnc 1974; UniProt O15111 CHUK; GeneID 1147; hgnc 5961; Ensembl ENSG00000269335
- EGF/EGFR_complex: symbol csa49; levels 0-1; Ensembl ENSG00000146648; refseq NM_005228; UniProt P00533 EGFR; GeneID 1956; hgnc 3236; hgnc EGFR; Ensembl ENSG00000138798; refseq NM_001178130
- FRIZZLED/LRP1,5,6/WNT_complex: symbol csa73; levels 0-1; refseq NM_003468; hgnc FZD5; UniProt Q13467 FZD5; hgnc 4043; GeneID 7855; Ensembl ENSG00000163251
- TAB1/TAB2/TAK1_complex: symbol csa5; levels 0-1; hgnc 18157; refseq NM_153497; UniProt Q15750 TAB1; Ensembl ENSG00000100324; hgnc TAB1; GeneID 10454; hgnc TAB2; Ensembl ENSG00000055208
- PDGFA/PDGFRA_complex: symbol csa42; levels 0-1; refseq NM_006206; hgnc 8803; Ensembl ENSG00000134853; hgnc PDGFRA; UniProt P16234 PDGFRA; GeneID 5156; hgnc 8799; UniProt P04085 PDGFA
- NFKB/N_complex: symbol csa80; levels 0-1; hgnc 9955; Ensembl ENSG00000173039; GeneID 5970; refseq NM_021975; hgnc RELA; UniProt Q04206 RELA; GeneID 4790; Ensembl ENSG00000109320
- FYN/CD3E_complex: symbol csa38; levels 0-1; hgnc FYN; GeneID 2534; UniProt P06241 FYN; refseq NM_002037; Ensembl ENSG00000010810; hgnc 4037; hgnc 1674; UniProt P07766 CD3E
- PVRL1,3/PTPRC_complex: symbol csa52; levels 0-1; fixed; GeneID 5818; UniProt Q15223 NECTIN1; Ensembl ENSG00000110400; hgnc 9706; hgnc NECTIN1; refseq NM_002855; UniProt P08575 PTPRC; hgnc 9666
- NFKB_complex: symbol csa79; levels 0-1; GeneID 4790; Ensembl ENSG00000109320; hgnc NFKB1; hgnc 7794; UniProt P19838 NFKB1; refseq NM_003998; hgnc 9955; Ensembl ENSG00000173039
- IL6/IL6ST_complex: symbol csa66; levels 0-1; hgnc IL6ST; GeneID 3572; refseq NM_002184; Ensembl ENSG00000134352; UniProt P40189 IL6ST; hgnc 6021; hgnc 6018; GeneID 3569
- IL6/IL6R_complex: symbol csa67; levels 0-1; hgnc IL6R; hgnc 6019; UniProt P08887 IL6R; GeneID 3570; refseq NM_000565; Ensembl ENSG00000160712; hgnc 6018; GeneID 3569
- IL1A/IL1R1_complex: symbol csa45; levels 0-1; hgnc 5993; UniProt P14778 IL1R1; Ensembl ENSG00000115594; refseq NM_000877; hgnc IL1R1; GeneID 3554; hgnc 5991; refseq NM_000575
- IL17/IL17R_complex: symbol csa71; levels 0-1; hgnc 5981; refseq NM_002190; hgnc IL17A; GeneID 3605; UniProt Q16552 IL17A; Ensembl ENSG00000112115; Ensembl ENSG00000177663; UniProt Q96F46 IL17RA
- SHP2/GRB2_complex: symbol csa101; levels 0-1; Ensembl ENSG00000177885; hgnc 4566; refseq NM_002086; UniProt P62993 GRB2; hgnc GRB2; GeneID 2885; hgnc 9644; hgnc PTPN11
- KLRK1/HCST/MICB_complex: symbol csa91; levels 0-1; refseq NM_005931; Ensembl ENSG00000204516; UniProt Q29980 MICB; hgnc 7091; GeneID 4277; hgnc MICB; GeneID 22914; hgnc 18788
- CXCR6/ARRB1_complex: symbol csa54; levels 0-1; UniProt O00574 CXCR6; refseq NM_006564; Ensembl ENSG00000172215; hgnc 16647; GeneID 10663; hgnc CXCR6; hgnc 16642; UniProt Q9H2A7 CXCL16
- IFNA1/IFNB1/IFNAR1/IFNAR2_complex: symbol csa102; levels 0-1
- IGF1/IGF1R_complex: symbol csa55; levels 0-1; hgnc 5464; refseq NM_000618; Ensembl ENSG00000017427; UniProt P05019 IGF1; hgnc IGF1; GeneID 3479; hgnc 5465; UniProt P08069 IGF1R
- FN1/ITGAV_complex: symbol csa47; levels 0-1; refseq NM_002210; hgnc 6150; Ensembl ENSG00000138448; UniProt P06756 ITGAV; hgnc ITGAV; GeneID 3685; UniProt P02751 FN1; hgnc 3778
- TBK1/IKBKE_complex: symbol csa11; levels 0-1; hgnc TBK1; Ensembl ENSG00000183735; UniProt Q9UHD2 TBK1; refseq NM_013254; hgnc 11584; GeneID 29110; UniProt Q14164 IKBKE; GeneID 9641
- RIPK1/TRAF6_complex: symbol csa10; levels 0-1; hgnc 10019; hgnc RIPK1; Ensembl ENSG00000137275; UniProt Q13546 RIPK1; refseq NM_003804; GeneID 8737; GeneID 7189; Ensembl ENSG00000175104
- IKBA/NFKB1/RELA_complex: symbol csa77; levels 0-1; fixed; GeneID 4790; Ensembl ENSG00000109320; hgnc NFKB1; hgnc 7794; UniProt P19838 NFKB1; refseq NM_003998; hgnc 9955; Ensembl ENSG00000173039
- IL18R/IL18_complex: symbol csa69; levels 0-1; refseq NM_001562; hgnc 5986; GeneID 3606; Ensembl ENSG00000150782; UniProt Q14116 IL18; hgnc IL18
- TRAF2/TRAF5_complex: symbol csa99; levels 0-1; hgnc TRAF2; GeneID 7186; Ensembl ENSG00000127191; refseq NM_021138; UniProt Q12933 TRAF2; hgnc 12032; hgnc TRAF5; UniProt O00463 TRAF5
- IL1B/IL1R1_complex: symbol csa70; levels 0-1; fixed; hgnc 5992; hgnc IL1B; UniProt P01584 IL1B; refseq NM_000576; GeneID 3553; Ensembl ENSG00000125538; hgnc 5993; UniProt P14778 IL1R1
- TIRAP/MYD88_complex: symbol csa1; levels 0-1; GeneID 4615; Ensembl ENSG00000172936; UniProt Q99836 MYD88; hgnc MYD88; hgnc 7562; refseq NM_002468; UniProt P58753 TIRAP; hgnc TIRAP
- WNT/FRIZZLED_complex: symbol csa72; levels 0-1; hgnc WNT5A; Ensembl ENSG00000114251; GeneID 7474; hgnc 12784; refseq NM_003392; UniProt P41221 WNT5A; refseq NM_003468; hgnc FZD5
- FGF1/FGFR1_complex: symbol csa39; levels 0-1; refseq NM_001174063; hgnc FGFR1; hgnc 3688; GeneID 2260; UniProt P11362 FGFR1; Ensembl ENSG00000077782; UniProt P05230 FGF1; hgnc 3665
- CXCR4/CXCL12_complex: symbol csa63; levels 0-1; UniProt P48061 CXCL12; Ensembl ENSG00000107562; refseq NM_000609; hgnc 10672; GeneID 6387; hgnc CXCL12; refseq NM_001008540; Ensembl ENSG00000121966
- RANK/RANKL_complex: symbol csa100; levels 0-1
- CD72/PTPN6_complex: symbol csa64; levels 0-1; UniProt P29350 PTPN6; hgnc PTPN6; hgnc 9658; GeneID 5777; Ensembl ENSG00000111679; refseq NM_002831; hgnc CD72; refseq NM_001782
- TNF/TNFRSF1A,B_complex: symbol csa50; levels 0-1; refseq NM_000594; hgnc TNF; UniProt P01375 TNF; hgnc 11892; GeneID 7124; Ensembl ENSG00000232810; GeneID 7133; refseq NM_001066
- TP73_phosphorylated: symbol sa1370; levels 0-1; fixed; GeneID 7161; hgnc 12003; Ensembl ENSG00000078900; UniProt O15350 TP73; hgnc TP73; refseq NM_005427
- RANK: symbol sa1694; levels 0-1; fixed
- GNB1: symbol sa845; levels 0-1; fixed; hgnc 4396; hgnc GNB1; Ensembl ENSG00000078369; GeneID 2782; refseq NM_002074; UniProt P62873 GNB1
- CD28: symbol sa922; levels 0-1; fixed; refseq NM_006139; hgnc CD28; GeneID 940; hgnc 1653; UniProt P10747 CD28; Ensembl ENSG00000178562
- TYK2_phosphorylated: symbol sa1734; levels 0-1; refseq NM_003331; GeneID 7297; Ensembl ENSG00000105397; hgnc TYK2; hgnc 12440; UniProt P29597 TYK2
- NRF1: symbol sa183; levels 0-1; fixed; hgnc 7996; hgnc NRF1; GeneID 4899; refseq NM_001040110; UniProt Q16656 NRF1; Ensembl ENSG00000106459
- SYK: symbol sa1796; levels 0-1; Ensembl ENSG00000165025; refseq NM_001135052; UniProt P43405 SYK; hgnc SYK; GeneID 6850; hgnc 11491
- LCP2: symbol sa874; levels 0-1; Ensembl ENSG00000043462; refseq NM_005565; GeneID 3937; hgnc 6529; UniProt Q13094 LCP2; hgnc LCP2
- LCK_phosphorylated: symbol sa734; levels 0-1; fixed; GeneID 3932; Ensembl ENSG00000182866; refseq NM_005356; hgnc 6524; UniProt P06239 LCK; hgnc LCK
- CD19: symbol sa731; levels 0-1; fixed; UniProt P15391 CD19; hgnc CD19; Ensembl ENSG00000177455; refseq NM_001178098; GeneID 930; hgnc 1633
- FGF1: symbol sa963; levels 0-1; fixed; UniProt P05230 FGF1; hgnc 3665; refseq NM_000800; Ensembl ENSG00000113578; hgnc FGF1; GeneID 2246
- ZC3H12A_rna: symbol sa1188; levels 0-1; fixed; refseq NM_025079; GeneID 80149; Ensembl ENSG00000163874; hgnc 26259; UniProt Q5D1E8 ZC3H12A; hgnc ZC3H12A
- IFNB1_rna: symbol sa1099; levels 0-1; Ensembl ENSG00000171855; hgnc IFNB1; hgnc 5434; UniProt P01574 IFNB1; refseq NM_002176; GeneID 3456
- CASP8AP2: symbol sa315; levels 0-1; fixed; hgnc CASP8AP2; Ensembl ENSG00000118412; GeneID 9994; hgnc 1510; refseq NM_001137667; UniProt Q9UKL3 CASP8AP2
- CSK: symbol sa824; levels 0-1; hgnc CSK; GeneID 1445; Ensembl ENSG00000103653; hgnc 2444; refseq NM_004383; UniProt P41240 CSK
- PTEN: symbol sa1534; levels 0-1; fixed; hgnc 9588; hgnc PTEN; GeneID 5728; Ensembl ENSG00000171862; refseq NM_000314; UniProt P60484 PTEN
- FYN: symbol sa781; levels 0-1; hgnc FYN; GeneID 2534; UniProt P06241 FYN; refseq NM_002037; Ensembl ENSG00000010810; hgnc 4037
- SOCS3: symbol sa1712; levels 0-1; UniProt O14543 SOCS3; hgnc 19391; GeneID 9021; Ensembl ENSG00000184557; hgnc SOCS3; refseq NM_003955
- GAB2_phosphorylated: symbol sa941; levels 0-1; Ensembl ENSG00000033327; hgnc 14458; GeneID 9846; UniProt Q9UQC2 GAB2; hgnc GAB2; refseq NM_080491
- BAX_rna: symbol sa697; levels 0-1; refseq NM_138763; hgnc 959; Ensembl ENSG00000087088; hgnc BAX; GeneID 581; UniProt Q07812 BAX
- TNFAIP3_rna: symbol sa174; levels 0-1; refseq NM_001270507; Ensembl ENSG00000118503; hgnc 11896; hgnc TNFAIP3; UniProt P21580 TNFAIP3; GeneID 7128
- MAP3K7_phosphorylated: symbol sa1451; levels 0-1; UniProt O43318 MAP3K7; Ensembl ENSG00000135341; refseq NM_145331; hgnc 6859; GeneID 6885; hgnc MAP3K7
- TXK: symbol sa1027; levels 0-1; fixed; Ensembl ENSG00000074966; GeneID 7294; hgnc 12434; hgnc TXK; refseq NM_003328; UniProt P42681 TXK
- MAP4K1: symbol sa1467; levels 0-1; hgnc 6863; GeneID 11184; Ensembl ENSG00000104814; refseq NM_001042600; hgnc MAP4K1; UniProt Q92918 MAP4K1
- STAT3_phosphorylated: symbol sa1279; levels 0-1; Ensembl ENSG00000168610; GeneID 6774; refseq NM_139276; UniProt P40763 STAT3; hgnc 11364; refseq NM_003150; hgnc STAT3
- Apoptosis_phenotype: symbol sa948; levels 0-1
- RHOA: symbol sa421; levels 0-1; hgnc 667; refseq NM_001664; Ensembl ENSG00000067560; GeneID 387; UniProt P61586 RHOA; hgnc RHOA
- TNFRSF10B_rna: symbol sa705; levels 0-1; hgnc TNFRSF10B; UniProt O14763 TNFRSF10B; GeneID 8795; refseq NM_147187; hgnc 11905; Ensembl ENSG00000120889
- MDM2: symbol sa1009; levels 0-1; hgnc 6973; GeneID 4193; refseq NM_006880; hgnc MDM2; Ensembl ENSG00000135679; UniProt Q00987 MDM2
- SOCS3_rna: symbol sa1710; levels 0-1; UniProt O14543 SOCS3; hgnc 19391; GeneID 9021; Ensembl ENSG00000184557; hgnc SOCS3; refseq NM_003955
- H__2__O__2_simple_molecule: symbol sa1045; levels 0-1; fixed
- AKT2_rna: symbol sa1386; levels 0-1; GeneID 208; UniProt P31751 AKT2; hgnc AKT2; Ensembl ENSG00000105221; refseq NM_001626; hgnc 392
- VAV1,2_phosphorylated: symbol sa725; levels 0-1
- NRAS: symbol sa331; levels 0-1; hgnc 7989; GeneID 4893; Ensembl ENSG00000213281; UniProt P01111 NRAS; hgnc NRAS; refseq NM_002524
- IL6: symbol sa1242; levels 0-1; fixed; hgnc 6018; GeneID 3569; UniProt P05231 IL6; Ensembl ENSG00000136244; hgnc IL6; refseq NM_000600
- MYD88: symbol sa740; levels 0-1; fixed; GeneID 4615; Ensembl ENSG00000172936; UniProt Q99836 MYD88; hgnc MYD88; hgnc 7562; refseq NM_002468
- LCK: symbol sa873; levels 0-1; GeneID 3932; Ensembl ENSG00000182866; refseq NM_005356; hgnc 6524; UniProt P06239 LCK; hgnc LCK
- PTK2B_phosphorylated: symbol sa826; levels 0-1; hgnc 9612; refseq NM_004103; hgnc PTK2B; UniProt Q14289 PTK2B; GeneID 2185; Ensembl ENSG00000120899
- SH2D1A: symbol sa780; levels 0-1; fixed; UniProt O60880 SH2D1A; refseq NM_002351; hgnc 10820; hgnc SH2D1A; GeneID 4068; Ensembl ENSG00000183918
- TGFB1: symbol sa746; levels 0-1; refseq NM_000660; GeneID 7040; hgnc 11766; hgnc TGFB1; UniProt P01137 TGFB1; Ensembl ENSG00000105329
- CASP9: symbol sa1447; levels 0-1; hgnc CASP9; refseq NM_032996; GeneID 842; hgnc 1511; Ensembl ENSG00000132906; UniProt P55211 CASP9
- CXCL16: symbol sa1674; levels 0-1; fixed; hgnc 16642; UniProt Q9H2A7 CXCL16; refseq NM_022059; GeneID 58191; Ensembl ENSG00000161921; hgnc CXCL16
- TNF: symbol sa297; levels 0-1; fixed; hgnc TNF; UniProt P01375 TNF; hgnc 11892; GeneID 7124; Ensembl ENSG00000232810; refseq NM_000594
- LBP: symbol sa978; levels 0-1; fixed; refseq NM_004139; GeneID 3929; UniProt P18428 LBP; hgnc 6517; Ensembl ENSG00000129988; hgnc LBP
- CASP3_phosphorylated: symbol sa1436; levels 0-1; GeneID 836; refseq NM_004346; Ensembl ENSG00000164305; hgnc 1504; UniProt P42574 CASP3; hgnc CASP3
- VAV1,2: symbol sa727; levels 0-1
- FADD: symbol sa94; levels 0-1; hgnc 3573; GeneID 8772; UniProt Q13158 FADD; Ensembl ENSG00000168040; refseq NM_003824; hgnc FADD
- FOXO3: symbol sa1671; levels 0-1; refseq NM_001455; Ensembl ENSG00000118689; UniProt O43524 FOXO3; GeneID 2309; hgnc FOXO3; hgnc 3821
- TLR5: symbol sa741; levels 0-1; fixed; refseq NM_003268; GeneID 7100; hgnc 11851; hgnc TLR5; UniProt O60602 TLR5; Ensembl ENSG00000187554
- TRAF6_phosphorylated: symbol sa1361; levels 0-1; GeneID 7189; Ensembl ENSG00000175104; UniProt Q9Y4K3 TRAF6; hgnc 12036; refseq NM_145803; hgnc TRAF6
- MAP4K4_phosphorylated: symbol sa112; levels 0-1; fixed; hgnc 6866; UniProt O95819 MAP4K4; Ensembl ENSG00000071054; hgnc MAP4K4; GeneID 9448; refseq NM_004834
- FN1: symbol sa989; levels 0-1; fixed; UniProt P02751 FN1; hgnc 3778; refseq NM_212476; Ensembl ENSG00000115414; hgnc FN1; GeneID 2335
- WNT5A: symbol sa1332; levels 0-1; fixed; hgnc WNT5A; Ensembl ENSG00000114251; GeneID 7474; hgnc 12784; refseq NM_003392; UniProt P41221 WNT5A
- IRF7_phosphorylated: symbol sa1529; levels 0-1; UniProt Q92985 IRF7; Ensembl ENSG00000185507; refseq NM_001572; hgnc IRF7; hgnc 6122; GeneID 3665
- AKT2: symbol sa312; levels 0-1; GeneID 208; UniProt P31751 AKT2; hgnc AKT2; Ensembl ENSG00000105221; refseq NM_001626; hgnc 392
- SARM1: symbol sa192; levels 0-1; fixed; refseq NM_015077; UniProt Q6SZW1 SARM1; GeneID 23098; hgnc 17074; Ensembl ENSG00000004139; hgnc SARM1
- ZAP70_phosphorylated: symbol sa735; levels 0-1; refseq NM_001079; hgnc 12858; hgnc ZAP70; UniProt P43403 ZAP70; Ensembl ENSG00000115085; GeneID 7535
- EGF: symbol sa993; levels 0-1; fixed; Ensembl ENSG00000138798; refseq NM_001178130; hgnc EGF; UniProt P01133 EGF; hgnc 3229; GeneID 1950
- PI3,4,5-P__3_simple_molecule: symbol sa954; levels 0-1
- MIR650_rna: symbol sa1388; levels 0-1; fixed; hgnc MIR650; Ensembl ENSG00000284049; GeneID 723778; refseq NR_030755; hgnc 32906
- FASL_rna: symbol sa689; levels 0-1
- IFNA1/IFNB1: symbol sa1729; levels 0-1
- MDM2_phosphorylated: symbol sa1006; levels 0-1; hgnc 6973; GeneID 4193; refseq NM_006880; hgnc MDM2; Ensembl ENSG00000135679; UniProt Q00987 MDM2
- Ca^_2+_ion: symbol sa1043; levels 0-1; fixed
- IL18_rna: symbol sa1087; levels 0-1; fixed; refseq NM_001562; hgnc 5986; GeneID 3606; Ensembl ENSG00000150782; UniProt Q14116 IL18; hgnc IL18
- LCP2_phosphorylated: symbol sa729; levels 0-1; Ensembl ENSG00000043462; refseq NM_005565; GeneID 3937; hgnc 6529; UniProt Q13094 LCP2; hgnc LCP2
- PMAIP1_rna: symbol sa701; levels 0-1; UniProt Q13794 PMAIP1; hgnc PMAIP1; Ensembl ENSG00000141682; hgnc 9108; GeneID 5366; refseq NM_021127
- LEFTY2: symbol sa875; levels 0-1; fixed; hgnc 3122; GeneID 7044; hgnc LEFTY2; refseq NM_003240; UniProt O00292 LEFTY2; Ensembl ENSG00000143768
- CRKL: symbol sa819; levels 0-1; fixed; hgnc 2363; UniProt P46109 CRKL; hgnc CRKL; GeneID 1399; refseq NM_005207; Ensembl ENSG00000099942
- TRAF2: symbol sa299; levels 0-1; hgnc TRAF2; GeneID 7186; Ensembl ENSG00000127191; refseq NM_021138; UniProt Q12933 TRAF2; hgnc 12032
- ILK: symbol sa858; levels 0-1; Ensembl ENSG00000166333; hgnc 6040; hgnc ILK; refseq NM_004517; UniProt Q13418 ILK; GeneID 3611
- LY96: symbol sa979; levels 0-1; fixed; hgnc 17156; refseq NM_015364; Ensembl ENSG00000154589; UniProt Q9Y6Y9 LY96; GeneID 23643; hgnc LY96
- IGF1: symbol sa1025; levels 0-1; fixed; hgnc 5464; refseq NM_000618; Ensembl ENSG00000017427; UniProt P05019 IGF1; hgnc IGF1; GeneID 3479
- MDM2_rna: symbol sa1008; levels 0-1; hgnc 6973; GeneID 4193; refseq NM_006880; hgnc MDM2; Ensembl ENSG00000135679; UniProt Q00987 MDM2
- TICAM2: symbol sa1505; levels 0-1; refseq NM_021649; UniProt Q86XR7 TICAM2; hgnc TICAM2; hgnc 21354; GeneID 353376; Ensembl ENSG00000243414
- SRC_phosphorylated: symbol sa1317; levels 0-1; UniProt P12931 SRC; GeneID 6714; hgnc SRC; Ensembl ENSG00000197122; hgnc 11283; refseq NM_005417
- TICAM1: symbol sa68; levels 0-1; hgnc TICAM1; UniProt Q8IUC6 TICAM1; Ensembl ENSG00000127666; hgnc 18348; refseq NM_014261; GeneID 148022
- ARHGEF1: symbol sa712; levels 0-1; fixed; Ensembl ENSG00000076928; hgnc ARHGEF1; UniProt Q92888 ARHGEF1; hgnc 681; refseq NM_199002; GeneID 9138
- GRB2: symbol sa306; levels 0-1; Ensembl ENSG00000177885; hgnc 4566; refseq NM_002086; UniProt P62993 GRB2; hgnc GRB2; GeneID 2885
- BAX: symbol sa1445; levels 0-1; refseq NM_138763; hgnc 959; Ensembl ENSG00000087088; hgnc BAX; GeneID 581; UniProt Q07812 BAX
- PRRT2: symbol sa1400; levels 0-1; GeneID 112476; UniProt Q7Z6L0 PRRT2; hgnc 30500; Ensembl ENSG00000167371; hgnc PRRT2; refseq NM_145239
- CASP8: symbol sa95; levels 0-1; hgnc 1509; hgnc CASP8; UniProt Q14790 CASP8; GeneID 841; refseq NM_001228; Ensembl ENSG00000064012
- TRAF3IP2_phosphorylated: symbol sa1352; levels 0-1; Ensembl ENSG00000056972; UniProt O43734 TRAF3IP2; hgnc 1343; refseq NM_001164281; GeneID 10758; hgnc TRAF3IP2
- TRADD_phosphorylated: symbol sa1682; levels 0-1; GeneID 8717; Ensembl ENSG00000102871; refseq NM_001323552; UniProt Q15628 TRADD; hgnc 12030; hgnc TRADD
- SHC2_phosphorylated: symbol sa777; levels 0-1; hgnc SHC2; hgnc 29869; UniProt P98077 SHC2; GeneID 25759; refseq NM_012435; Ensembl ENSG00000129946
- RIPK1: symbol sa71; levels 0-1; fixed; hgnc 10019; hgnc RIPK1; Ensembl ENSG00000137275; UniProt Q13546 RIPK1; refseq NM_003804; GeneID 8737
- GNAI3: symbol sa1020; levels 0-1; hgnc 4387; hgnc GNAI3; UniProt P08754 GNAI3; refseq NM_006496; GeneID 2773; Ensembl ENSG00000065135
- ca2+_ion: symbol sa1397; levels 0-1; CHEBI:29108
- TRAF3: symbol sa80; levels 0-1; hgnc TRAF3; Ensembl ENSG00000131323; GeneID 7187; refseq NM_145725; UniProt Q13114 TRAF3; hgnc 12033
- ITAM: symbol sa1794; levels 0-1
- ZAP70: symbol sa737; levels 0-1; refseq NM_001079; hgnc 12858; hgnc ZAP70; UniProt P43403 ZAP70; Ensembl ENSG00000115085; GeneID 7535
- COMP: symbol sa937; levels 0-1; fixed; Ensembl ENSG00000105664; refseq NM_000095; UniProt P49747 COMP; hgnc 2227; hgnc COMP; GeneID 1311
- PLXNB1: symbol sa904; levels 0-1; fixed; refseq NM_002673; GeneID 5364; Ensembl ENSG00000164050; hgnc 9103; hgnc PLXNB1; UniProt O43157 PLXNB1
- TYROBP_phosphorylated: symbol sa733; levels 0-1; Ensembl ENSG00000011600; hgnc TYROBP; hgnc 12449; refseq NM_001173514; UniProt O43914 TYROBP; GeneID 7305
- PI4,5-P__2_simple_molecule: symbol sa953; levels 0-1; fixed
- HCST: symbol sa970; levels 0-1; fixed; Ensembl ENSG00000126264; GeneID 10870; UniProt Q9UBK5 HCST; refseq NM_014266; hgnc 16977; hgnc HCST
- PLCG1: symbol sa1798; levels 0-1; hgnc 9065; hgnc PLCG1; refseq NM_182811; UniProt P19174 PLCG1; GeneID 5335; Ensembl ENSG00000124181
- PTPN6: symbol sa1108; levels 0-1; fixed; UniProt P29350 PTPN6; hgnc PTPN6; hgnc 9658; GeneID 5777; Ensembl ENSG00000111679; refseq NM_002831
- TP53_phosphorylated_Nucleus: symbol sa1366; levels 0-1; Ensembl ENSG00000141510; hgnc 11998; hgnc TP53; GeneID 7157; UniProt P04637 TP53; refseq NM_000546
- RAC1,2: symbol sa368; levels 0-1
- SFRP5: symbol sa1800; levels 0-1; fixed; hgnc 10779; refseq NM_003015; Ensembl ENSG00000120057; UniProt Q5T4F7 SFRP5; hgnc SFRP5; GeneID 6425
- RASGRP3: symbol sa898; levels 0-1; hgnc RASGRP3; GeneID 25780; hgnc 14545; refseq NM_015376; UniProt Q8IV61 RASGRP3; Ensembl ENSG00000152689
- PP2A: symbol sa314; levels 0-1; fixed
- PRKCH: symbol sa891; levels 0-1; fixed; hgnc 9403; UniProt P24723 PRKCH; GeneID 5583; refseq NM_006255; hgnc PRKCH; Ensembl ENSG00000027075
- FLIP_rna: symbol sa1684; levels 0-1
- AKT2_phosphorylated: symbol sa313; levels 0-1; GeneID 208; UniProt P31751 AKT2; hgnc AKT2; Ensembl ENSG00000105221; refseq NM_001626; hgnc 392
- ARHGAP35_phosphorylated: symbol sa1005; levels 0-1; hgnc ARHGAP35; refseq NM_004491; Ensembl ENSG00000160007; hgnc 4591; GeneID 2909; UniProt Q9NRY4 ARHGAP35
- CTNND1: symbol sa926; levels 0-1; fixed; GeneID 1500; refseq NM_001331; Ensembl ENSG00000198561; UniProt O60716 CTNND1; hgnc CTNND1; hgnc 2515
- SOS1: symbol sa328; levels 0-1; refseq NM_005633; GeneID 6654; hgnc 11187; hgnc SOS1; Ensembl ENSG00000115904; UniProt Q07889 SOS1
- cGAS: symbol sa1131; levels 0-1; Ensembl ENSG00000164430; hgnc 21367; GeneID 115004; UniProt Q8N884 CGAS; hgnc CGAS; refseq NM_138441
- CXCL12: symbol sa1103; levels 0-1; fixed; UniProt P48061 CXCL12; Ensembl ENSG00000107562; refseq NM_000609; hgnc 10672; GeneID 6387; hgnc CXCL12
- DVL1_phosphorylated: symbol sa1364; levels 0-1; Ensembl ENSG00000107404; GeneID 1855; hgnc DVL1; refseq NM_004421; hgnc 3084; UniProt O14640 DVL1
- IL18: symbol sa1311; levels 0-1; refseq NM_001562; hgnc 5986; GeneID 3606; Ensembl ENSG00000150782; UniProt Q14116 IL18; hgnc IL18
- IL17A: symbol sa1329; levels 0-1; fixed; hgnc 5981; refseq NM_002190; hgnc IL17A; GeneID 3605; UniProt Q16552 IL17A; Ensembl ENSG00000112115
- JAK3: symbol sa757; levels 0-1; hgnc JAK3; GeneID 3718; Ensembl ENSG00000105639; UniProt P52333 JAK3; hgnc 6193; refseq NM_000215
- IL1A: symbol sa981; levels 0-1; fixed; hgnc 5991; refseq NM_000575; hgnc IL1A; UniProt P01583 IL1A; Ensembl ENSG00000115008; GeneID 3552
- COMMD1: symbol sa1716; levels 0-1; fixed; refseq NM_152516; hgnc COMMD1; GeneID 150684; hgnc 23024; UniProt Q8N668 COMMD1; Ensembl ENSG00000173163
- ARHGDIB: symbol sa711; levels 0-1; fixed; hgnc ARHGDIB; hgnc 679; refseq NM_001175; GeneID 397; UniProt P52566 ARHGDIB; Ensembl ENSG00000111348